Carhsp1 (MGI:MGI:1196368)
Organism: Mus musculus
Type: Gene Ontology causal activity model

Annotated activities:
- Carhsp1 has protein binding; input Styx [physical interaction: PMID 11842224]